Reaction: PMF [side 1] + D-proline [side 1] = PMF [side 2] + D-proline [side 2]
Mass and charge balanced. Transport between compartments.
Compounds:
- PMF (MNXM01; mnx:PMF), H, charge 1, SMILES [H+]
- D-proline (MNXM162989; chebi:57726), C5H9NO2, charge 0, SMILES O=C([O-])[C@H]1CCC[NH2+]1

The same reaction in each source database:
- BiGG: H+ [cytosol] + D-Proline [cytosol] = H+ [extracellular] + D-Proline [extracellular]
- BiGG: H+ [cytosol] + D-Proline [cytosol] = H+ [lysosome] + D-Proline [lysosome]
- Rhea: D-proline(out) + H(+)(out) = D-proline(in) + H(+)(in)
- VMH: h [extracellular] + D-proline [extracellular] => h [cytosol] + D-proline [cytosol]
- VMH: h [lysosome] + D-proline [lysosome] => h [cytosol] + D-proline [cytosol]

Names: D-proline reversible transport via proton symport; D-proline reversible transport via proton symport (lysosome)

Source identifiers: BiGG PRODt2r, BiGG PRODt2rL, Rhea 70643, VMH PRODt2r, VMH PRODt2rL
MetaNetX MNXR103188
